A drug group

Name of this drug group: Glycyrrhizic acid
KEGG drug group DG03217

Members
  D00157  Glycyrrhizin (JAN)
  D02028  Diammonium glycyrrhizinate (JAN)
  D02264  Dipotassium glycyrrhizinate (JAN)
  D04987  Monoammonium glycyrrhizinate (JAN); Ammonium glycyrrhizate (NF)
